taxadien-5alpha-ol O-acetyltransferase
KEGG ortholog K12923
Symbol: TAT
EC: 2.3.1.162

Reactions catalysed
* Taxa-4(20),11(12)-dien-5alpha-ol + Acetyl-CoA <=> Taxa-4(20),11(12)-dien-5alpha-yl acetate + CoA (R06307)

Pathways
* Diterpenoid biosynthesis (map00904)
* Metabolic pathways (map01100)
* Biosynthesis of secondary metabolites (map01110)

Functional classification
* Enzymes > 2. Transferases > 2.3  Acyltransferases > 2.3.1  Transferring groups other than aminoacyl groups > 2.3.1.162  taxadien-5alpha-ol O-acetyltransferase

Cross-references
* GO: 0050638

References
* Walker K et al. Molecular cloning of a taxa-4(20),11(12)-dien-5alpha-ol-O-acetyl transferase cDNA from Taxus and functional expression in Escherichia coli. Arch Biochem Biophys 374:371-80 (2000) doi:10.1006/abbi.1999.1609
